# Cephalostatin 1
KEGG compound C20060

## Properties
- Formula: C54H74N2O10
- Exact mass: 910.5343
- Mol weight: 911.17

## Classification
- Natural toxins > Venoms > Others > Others

## Cross-references
- CAS: 112088-56-9
- PubChem: 135626526
